Reactions and enzymes of one metabolic pathway
1. 1,2-dichloroethane + H2O = 2-chloroethanol + chloride
   enzyme: haloalkane dehalogenase (EC 3.8.1.5)
   note: natural substrates
   ids: KEGG R05284; MetaCyc DHLAXANAU-RXN; BRENDA BS165579
2. monochloroacetaldehyde + NAD+ + H2O = monochloroacetate + NADH
   enzyme: aldehyde dehydrogenase (NAD+) (EC 1.2.1.3) [Homo sapiens ALDH1A1, ALDH1B1, ALDH3A2, ALDH3B2, ALDH7A1, ALDH9A1, ALDH2; Mus musculus Aldh1a1, Aldh1a7, Aldh1b1, Aldh3a2, Aldh3b2, Aldh3b3, Aldh7a1, Aldh9a1, Aldh2; Saccharomyces cerevisiae S288C ALD2, ALD3, HFD1; Arabidopsis thaliana ALDH22A1, ALDH2B4, ALDH2B7, ALDH2C4, ALDH3F1, ALDH3H1, ALDH3I1, ALDH7B4; Bacillus subtilis subsp. subtilis str. 168 ywdH, aldX, dhaS, aldY]; aldehyde dehydrogenase (NADP+) (EC 1.2.1.4) [Saccharomyces cerevisiae S288C ALD5, ALD6; Escherichia coli K-12 aldB]; aldehyde dehydrogenase [NAD(P)+] (EC 1.2.1.5) [Homo sapiens ALDH3A1, ALDH3B1; Mus musculus Aldh3a1, Aldh3b1; Saccharomyces cerevisiae S288C ALD4]; fluoroacetaldehyde dehydrogenase (EC 1.2.1.69)
   note: natural substrates
   ids: KEGG R05286; MetaCyc ALDXANAU-RXN; SABIO-RK 4895; BRENDA BS231504
3. 2-Chloroethanol + 2 Ferricytochrome cL <=> Chloroacetaldehyde + 2 Ferrocytochrome cL + 2 H+
   enzyme: methanol dehydrogenase (cytochrome c) (EC 1.1.2.7)
   note: natural substrates, generic, protein
   ids: KEGG R09128; MetaCyc MOXXANAU-RXN
4. monochloroacetate + H2O = glycolate + HCl
   enzyme: 2-haloacid dehalogenase (configuration-inverting) (EC 3.8.1.10); (S)-2-haloacid dehalogenase (EC 3.8.1.2); haloacetate dehalogenase (EC 3.8.1.3); haloalkane dehalogenase (EC 3.8.1.5); (R)-2-haloacid dehalogenase (EC 3.8.1.9)
   note: natural substrates
   ids: KEGG R05287; MetaCyc DHLBXANAU-RXN; BRENDA BS141612
Gene names in square brackets are Swiss-Prot proteins with that EC number.

Pathway: 1,2-dichloroethane degradation (MetaCyc pathway; reactions matched in BKMS-react)